KDM8 (jumonji domain containing 5)
Signalling relations curated in SPIKE. Organism: Homo sapiens.

Interacts with: PCYT2 (Y2H) [PMID 17145710]